Organism: Streptococcus thermophilus (strain CNRZ 1066)

Sub-pathway: GMP from XMP (L-Gln route)
Step 1 of 1: GMP synthase [glutamine-hydrolyzing], gene guaA (str0886), UniProt Q5M029, EC 6.3.5.2
  XMP + L-glutamine + ATP + H2O = GMP + L-glutamate + AMP + diphosphate + 2 H(+) [RHEA:11680]
  Function: Catalyzes the synthesis of GMP from XMP.
  Evidence for the pathway: by sequence model

Pathway: GMP biosynthesis (purine metabolism) in Streptococcus thermophilus (strain CNRZ 1066).
